# Pcdhb17
Organism: Mus musculus

Ligands in cell-cell communication lists:
- Pcdhb17: listed by CellChatDB v2, ConnectomeDB2025; PCDH signalling; cell-cell contact; PMID 35253643, 32694982, 25171406